Succinic acid + Ubiquinone = Fumaric acid + Ubiquinol ( Citrate cycle )

Organism: Homo sapiens
Source: INOH (Pathway Commons 12) MI0020676

Steps:

(1) Oxidation/reduction
Succinic acid + Ubiquinone <=> Ubiquinol + Fumaric acid
Location: cell
Catalyst: SDHA | SDHB
Where:
  Ubiquinone = ubiquinones
Follows, from another pathway: CoA + GTP + Succinic acid = Succinyl-CoA + GDP + Orthophosphate ( Citrate cycle ); CoA + ATP + Succinic acid = Succinyl-CoA + ADP + Orthophosphate ( Citrate cycle ); (S)-Malic acid = Fumaric acid + H2O ( Citrate cycle )

Genes (2): SDHA, SDHB